Organism: Cavia porcellus (Guinea pig)

Sub-pathway: AMP from 3',5'-cyclic AMP
Step 1 of 1: 3',5'-cyclic-AMP phosphodiesterase 4A, gene PDE4A, UniProt O89085, EC 3.1.4.53
  3',5'-cyclic AMP + H2O => AMP + H(+) [RHEA:25277]
  Cofactors: Zn(2+), Mg(2+), Mn(2+)
  Location: Cytoplasm, cytosol. Membrane; Peripheral membrane protein
  Function: Hydrolyzes the second messenger 3',5'-cyclic AMP (cAMP), which is a key regulator of many important physiological processes.
  Evidence for the pathway: by similarity

Pathway: 3',5'-cyclic AMP degradation (purine metabolism) in Cavia porcellus (Guinea pig).
